Organism: Macrococcoides caseolyticum JCSC5402
EC: 1.1.1.267
Specific function: Catalyzes the NADP-dependent rearrangement and reduction of 1-deoxy-D-xylulose-5-phosphate (DXP) to 2-C-methyl-D-erythritol 4-phosphate (MEP).
Domains: DXP_redisom_C (PF08436), DXP_reductoisom (PF02670), DXPR_C (PF13288)

Associated metabolites:
2-C-Methyl-D-erythritol

Pathways:
Biosynthesis of secondary metabolites (map01110); isopentenyl diphosphate biosynthesis via DXP pathway; Terpenoid backbone biosynthesis (map00900)

Gene Ontology:
Biological process: terpenoid biosynthetic process; isopentenyl diphosphate biosynthetic process, methylerythritol 4-phosphate pathway
Molecular function: metal ion binding; NADPH binding; 1-deoxy-D-xylulose-5-phosphate reductoisomerase activity

References:
PMID 19074389

Protein: 1-deoxy-D-xylulose 5-phosphate reductoisomerase (gene DXR, UniProt B9EBE2, HMDBP12194); also called DXP reductoisomerase, 1-deoxyxylulose-5-phosphate reductoisomerase, 2-C-methyl-D-erythritol 4-phosphate synthase